# Ozanimod
KEGG drug group DG02827

## Members
D10968  Ozanimod (USAN/INN)
D10967  Ozanimod hydrochloride (JAN/USAN)  <US>

## Comment
ATC code: L04AE02
